Variant: ATP1A1 mutation
KEGG variant 476v1, Homo sapiens
Type: 
Gene: ATP1A1  ATPase Na+/K+ transporting subunit alpha 1

## Variations
- mutation L104R; ClinVar: 162466; dbSNP: rs11540945
- mutation V332G; ClinVar: 162468; dbSNP: rs724160010
- mutation F100_L104del; ClinVar: 162465; dbSNP: rs724160008

## Networks
- Renin-angiotensin-aldosterone signaling (nt06316)

## Diseases
- Primary aldosteronism (H01603)

## References
- Dutta RK et al. Genetics of primary hyperaldosteronism. Endocr Relat Cancer 23:R437-54 (2016) doi:10.1530/ERC-16-0055
- Beuschlein F et al. Somatic mutations in ATP1A1 and ATP2B3 lead to aldosterone-producing adenomas and secondary hypertension. Nat Genet 45:440-4, 444e1-2 (2013) doi:10.1038/ng.2550
